Reaction: beta-D-fructose 6-phosphate (MNXM1107898) + phosphate (MNXM9) = beta-D-fructose 2,6-bisphosphate (MNXM739220) + H2O (WATER)
Mass and charge balanced.

The same reaction in each source database:
- BiGG: D-Fructose 6-phosphate + Phosphate = H2O H2O + D Fructose 2 6 bisphosphate C6H10O12P2
- KEGG: beta-D-Fructose 2,6-bisphosphate + H2O <=> D-Fructose 6-phosphate + Orthophosphate
- KEGG: beta-D-Fructose 2,6-bisphosphate + H2O <=> beta-D-Fructose 6-phosphate + Orthophosphate
- MetaCyc: H2O + beta-D-fructose 2,6-bisphosphate => phosphate + beta-D-fructofuranose 6-phosphate
- Rhea: beta-D-fructose 2,6-bisphosphate + H2O = beta-D-fructose 6-phosphate + phosphate
- SABIO-RK: H2O + D-Fructose 2,6-bisphosphate = beta-D-Fructose 6-phosphate + Phosphate
- ModelSEED: H2O + D-Fructose 2,6-bisphosphate = Phosphate + D-fructose-6-phosphate
- ModelSEED: H2O + D-Fructose 2,6-bisphosphate = Phosphate + beta-D-Fructose 6-phosphate

Names: Fructose 2 6 bisphosphate 2 phosphatase; beta-D-fructose-2,6-bisphosphate 2-phosphohydrolase; D-fructose-2,6-bisphosphate 2-phosphohydrolase; Fructose-2,6-bisphosphatase; Fructose-2,6-bisphosphate 2-phosphatase; R00763; D-Fructose-2,6-bisphosphate 2-phosphohydrolase; R02731; fructose-2,6-bisphosphatase; fructose-2,6-bisphosphate 2-phosphatase; 3.1.3.46-RXN; reac_107
EC numbers: 3.1.3.46 (fructose-2,6-bisphosphate 2-phosphatase)
Source identifiers: BiGG FBP26, KEGG R00763, KEGG R02731, MetaCyc 3.1.3.46-RXN, Rhea 17289, SABIO-RK 27, ModelSEED rxn00550, ModelSEED rxn15361, ModelSEED rxn30582
MetaNetX MNXR147048
